an N,N-dimethylornithine lipid + S-adenosyl-L-methionine = an N,N,N-trimethylornithine lipid + S-adenosyl-L-homocysteine + H(+)
Rhea reaction RHEA:55036

Left side:
- an N,N-dimethylornithine lipid [N5,N5-dimethyl-N2-[(3R)-3-(acyloxy)acyl]-L-ornithine zwitterion]: CHEBI:138480; formula C12H20N2O5R2, charge 0; SMILES *CC(=O)O[C@H](*)CC(=O)N[C@@H](CCC[NH+](C)C)C(=O)[O-]
- S-adenosyl-L-methionine [S-adenosyl-L-methionine zwitterion]: CHEBI:59789; formula C15H23N6O5S, charge 1; SMILES C[S+](CC[C@H]([NH3+])C(=O)[O-])C[C@H]1O[C@@H](n2cnc3c(N)ncnc32)[C@H](O)[C@@H]1O
Right side:
- an N,N,N-trimethylornithine lipid [N5,N5,N5-trimethyl-N2-[(3R)-3-(acyloxy)acyl]-L-ornithine betaine]: CHEBI:138481; formula C13H22N2O5R2, charge 0; SMILES *CC(=O)O[C@H](*)CC(=O)N[C@@H](CCC[N+](C)(C)C)C(=O)[O-]
- S-adenosyl-L-homocysteine [S-adenosyl-L-homocysteine zwitterion]: CHEBI:57856; formula C14H20N6O5S, charge 0; SMILES Nc1ncnc2c1ncn2[C@@H]1O[C@H](CSCC[C@H]([NH3+])C(=O)[O-])[C@@H](O)[C@H]1O
- H(+) [hydron]: CHEBI:15378; formula H, charge 1; SMILES [H+]
Reaction SMILES (left to right): *CC(=O)O[C@H](*)CC(=O)N[C@@H](CCC[NH+](C)C)C(=O)[O-].C[S+](CC[C@H]([NH3+])C(=O)[O-])C[C@H]1O[C@@H](N2C=NC3=C2N=CN=C3N)[C@H](O)[C@@H]1O>>*CC(=O)O[C@H](*)CC(=O)N[C@@H](CCC[N+](C)(C)C)C(=O)[O-].NC1=NC=NC2=C1N=CN2[C@@H]1O[C@H](CSCC[C@H]([NH3+])C(=O)[O-])[C@@H](O)[C@H]1O.[H+]
Status: approved, chemically balanced.
Cross-references: MetaCyc RXN-18676; KEGG R11800
Comment: RHEA:55036 part of RHEA:20461

Literature: PMID:25925947
